Organism: Aspergillus duricaulis CBS 481.65
Core enzymes: NR-PKS, TC (Pyr4), PT (UbiA), PPPS

Genes, in cluster order
- setA (2244 aa, -): polyketide synthase SetA
- setB (664 aa, +): FAD-dependent monooxygenase SetB
- setC (501 aa, +): acetyltransferase SetC
- setD (332 aa, -): UbiA-like prenyltransferase SetD
- setE (356 aa, -): geranylgeranyl pyrophosphate synthase SetE
- setF (512 aa, +): cytochrome P450 monooxygenase SetF
- setG (476 aa, -): FAD-dependent monooxygenase SetG
- setH (241 aa, -): terpene synthase SetH
- setI (257 aa, -): short-chain dehydrogenase/reductase SetI
- setJ (513 aa, +): cytochrome P450 monooxygenase SetJ
- setK (297 aa, +): 2OG-Fe(II)-dependent dioxygenase SetK

References: PMID 34644070, doi:10.1021/jacs.1c08336

The cluster makes setosusin (FunBGCs FBGC00030).